Organism: Acinetobacter baylyi (strain ATCC 33305 / BD413 / ADP1)

Member: Anhydro-N-acetylmuramic acid kinase, gene anmK (ACIAD0011), UniProt Q6FG11, EC 2.7.1.170
  1,6-anhydro-N-acetyl-beta-muramate + ATP + H2O = N-acetyl-D-muramate 6-phosphate + ADP + H(+) [RHEA:24952]
  Function: Catalyzes the specific phosphorylation of 1,6-anhydro-N-acetylmuramic acid (anhMurNAc) with the simultaneous cleavage of the 1,6-anhydro ring, generating MurNAc-6-P. Is required for the utilization of anhMurNAc either imported from the medium or derived from its own cell wall murein, and thus plays a role in cell wall recycling.
  Evidence for the pathway: by sequence model

Pathway: peptidoglycan recycling (cell wall biogenesis) in Acinetobacter baylyi (strain ATCC 33305 / BD413 / ADP1).
